Pathway: Antibiotic biosynthesis
Organism: Streptomyces venezuelae (strain ATCC 10712 / CBS 650.69 / DSM 40230 / JCM 4526 / NBRC 13096 / PD 04745)

Class: Antibiotic biosynthesis

Member: 4-amino-L-phenylalanyl-[CmlP-peptidyl-carrier-protein] 3-hydroxylase, gene cmlA (SVEN_0921), UniProt F2RB80, EC 1.14.99.65
  4-amino-L-phenylalanyl-[peptidyl-carrier protein] + AH2 + O2 => (2R)-2-(4-aminophenyl)-L-seryl-[peptidyl-carrier protein] + A + H2O [RHEA:22684] PMID:20713732
  Cofactors: Fe(2+)
  Function: Involved in chloramphenicol biosynthesis (PubMed:20713732). Catalyzes the beta-hydroxylation of 4-amino-L-phenylalanine (L-PAPA) covalently bound to CmlP to form L-p-aminophenylserine (PubMed:20713732).
  Evidence for the pathway: experimental (PMID:20713732)
Member: Aminodeoxychorismate synthase, gene cmlB (SVEN_0920), UniProt F2RB79, EC 2.6.1.85
  chorismate + L-glutamine => 4-amino-4-deoxychorismate + L-glutamate [RHEA:11672] PMID:8704974
  Evidence for the pathway: experimental (PMID:8704974)
Member: 4-amino-4-deoxyprephenate dehydrogenase, gene cmlC (SVEN_0919), UniProt F2RB78, EC 1.3.1.121
  4-amino-4-deoxyprephenate + NAD(+) => 3-(4-aminophenyl)pyruvate + CO2 + NADH + H(+) [RHEA:59380] PMID:11577160
  Function: Involved in chloramphenicol biosynthesis (PubMed:11577160). Probably catalyzes the formation of 3-(4-aminophenyl)pyruvate from 4-amino-4-deoxyprephenate (Probable).
  Evidence for the pathway: experimental (PMID:11577160)
Member: 4-amino-4-deoxychorismate mutase, gene cmlD (SVEN_0918), UniProt F2RB77, EC 5.4.99.67
  4-amino-4-deoxychorismate => 4-amino-4-deoxyprephenate [RHEA:59376] PMID:11577160
  Evidence for the pathway: curator inference (PMID:11577160)
Member: Alpha-N-dichloroacetyl-p-aminophenylserinol N-oxygenase, gene cmlI (SVEN_0924), UniProt F2RB83, EC 1.14.99.67
  alpha-N-dichloroacetyl-p-aminophenylserinol + AH2 + 2 O2 => chloramphenicol + A + 2 H2O [RHEA:58884] PMID:24347692, PMID:25564306, PMID:27203126, PMID:28823151
  Cofactors: Fe(2+)
  Function: Involved in chloramphenicol biosynthesis (PubMed:24347692, PubMed:25564306). Catalyzes the six-electron oxidation of an aryl-amine precursor of chloramphenicol (NH2-CAM) to yield the aryl-nitro group of chloramphenicol (CAM) (PubMed:24347692, PubMed:25564306, PubMed:27203126). During catalysis, upon exposure of the diferrous cluster to O(2), ClmI forms an exceptionally long-lived peroxo intermediate (CmlI-peroxo), which reacts with NH2-CAM to form CAM (PubMed:25564306, PubMed:27203126).
  Evidence for the pathway: experimental (PMID:24347692, PMID:25564306)
Member: Non-ribosomal peptide synthetase CmlP, gene cmlP (SVEN_0922), UniProt F2RB81, EC 6.2.1.-
  4-amino-L-phenylalanine + holo-[peptidyl-carrier protein] + ATP => 4-amino-L-phenylalanyl-[peptidyl-carrier protein] + AMP + diphosphate [RHEA:59436] PMID:17520135
  Cofactors: pantetheine 4'-phosphate
  Function: Involved in chloramphenicol biosynthesis (PubMed:11577160). Activates 4-amino-L-phenylalanine by adenylation and loads it onto its peptidyl carrier domain, via a thioester linkage to the phosphopanthetheine moiety (PubMed:17520135). Can also adenylate tyrosine and phenylalanine at low rates, but not L-p-nitrophenylalanine or threo-phenylserine (PubMed:17520135).
  Evidence for the pathway: experimental (PMID:11577160, PMID:17520135)
